Organism: Homo sapiens
Source: DisGeNet, disease

Members (4):
1. IFNG, IL17A, SH2D1A, XIAP

Category: X-Linked Lymphoproliferative Disorder